Organism: Homo sapiens

Complexes listed under this subunit:
[this subunit] x4 [PDB; PDB:7n6q, PDB:7n6r]

Subunit: SOAT2